Organism: Homo sapiens

## Subunits
Transcriptional regulator ERG (ERG, UniProt P11308). Transcriptional regulator. May participate in transcriptional regulation through the recruitment of SETDB1 histone methyltransferase and subsequent modification of local chromatin structure.
Proto-oncogene c-Fos (FOS, UniProt P01100). Nuclear phosphoprotein which forms a tight but non-covalently linked complex with the JUN/AP-1 transcription factor. In the heterodimer, FOS and JUN/AP-1 basic regions each seems to interact with symmetrical DNA half sites. On TGF-beta activation, forms a multimeric SMAD3/SMAD4/JUN/FOS complex at the AP1/SMAD-binding site to regulate TGF-beta-mediated signaling. Has a critical function in regulating the development of cells destined to form and maintain the skeleton. It is thought to have an important role in signal transduction, cell proliferation and differentiation. In growing cells, activates phospholipid synthesis, possibly by activating CDS1 and PI4K2A. This activity requires Tyr-dephosphorylation and association with the endoplasmic reticulum.
Transcription factor AP-1 (JUN, UniProt P05412). Transcription factor that recognizes and binds to the enhancer heptamer motif 5'-TGA[CG]TCA-3'. Promotes activity of NR5A1 when phosphorylated by HIPK3 leading to increased steroidogenic gene expression upon cAMP signaling pathway stimulation. Involved in activated KRAS-mediated transcriptional activation of USP28 in colorectal cancer (CRC) cells (PubMed:24623306). Binds to the USP28 promoter in colorectal cancer (CRC) cells (PubMed:24623306).

Enzyme or complex: ERG-JUN-FOS DNA-protein complex